MNXR118807: reaction in the MetaNetX namespace

Reaction: gypenoside XVII (MNXM11742) + D-glucose (MNXM1364061) = (20S)-ginsenoside Rb1 (MNXM726318) + H2O (WATER)
Mass and charge balanced.
Compounds:
- gypenoside XVII (MNXM11742; chebi:77155), C48H82O18, charge 0, SMILES CC(C)=CCC[C@](C)(O[C@@H]1O[C@H](CO[C@@H]2O[C@H](CO)[C@@H](O)[C@H](O)[C@H]2O)[C@@H](O)[C@H](O)[C@H]1O)[C@H]1CC[C@]2(C)[C@@H]1[C@H](O)C[C@@H]1[C@@]3(C)CC[C@H](O[C@@H]4O[C@H](CO)[C@@H](O)[C@H](O)[C@H]4O)C(C)(C)[C@@H]3CC[C@]12C
- D-glucose (MNXM1364061; chebi:4167), C6H12O6, charge 0, SMILES OC[C@H]1OC(O)[C@H](O)[C@@H](O)[C@@H]1O
- (20S)-ginsenoside Rb1 (MNXM726318; chebi:67989), C54H92O23, charge 0, SMILES CC(C)=CCC[C@](C)(O[C@@H]1O[C@H](CO[C@@H]2O[C@H](CO)[C@@H](O)[C@H](O)[C@H]2O)[C@@H](O)[C@H](O)[C@H]1O)[C@H]1CC[C@]2(C)[C@@H]1[C@H](O)C[C@@H]1[C@@]3(C)CC[C@H](O[C@@H]4O[C@H](CO)[C@@H](O)[C@H](O)[C@H]4O[C@@H]4O[C@H](CO)[C@@H](O)[C@H](O)[C@H]4O)C(C)(C)[C@@H]3CC[C@]12C
- H2O (WATER; mnx:WATER), H2O, charge 0, SMILES [H]O[H]

The same reaction in each source database:
- MetaCyc RXN-14621: ginsenoside Rb1 + H2O => gypenoside XVII + D-glucopyranose
- ModelSEED rxn45030: H2O + ginsenoside Rb1 = D-Glucose + gypenoside XVII
